4alpha-formyl-5alpha-cholesta-7,24-dien-3beta-ol (cpd23646) in ModelSEED biochemistry

formula C28H44O2, charge 0, mass 412.0; SMILES CC(C)=CCC[C@@H](C)[C@H]1CC[C@H]2C3=CC[C@H]4[C@H](C=O)[C@@H](O)CC[C@]4(C)[C@H]3CC[C@]12C; InChIKey KOEJZCDRYVVSCX-LVSAPHKCSA-N

Synonyms: 4alpha-formyl-5alpha-cholest-7,24-dien-3beta-ol

MetaCyc CPD-12927, CPD-23714

Formed in:
- NADH + O2 + H+ + 4alpha-hydroxymethyl-5alpha-cholesta-7,24-dien-3beta-ol + FERRICYTOCHROME-B5 <=> 2 H2O + NAD + 4alpha-formyl-5alpha-cholesta-7,24-dien-3beta-ol + FERROCYTOCHROME-B5 (rxn22270, EC 1.14.13.-)
- O2 + 2 H+ + 4alpha-hydroxymethyl-5alpha-cholesta-7,24-dien-3beta-ol + 2 FERROCYTOCHROME-B5 <=> 2 H2O + 4alpha-formyl-5alpha-cholesta-7,24-dien-3beta-ol + 2 FERRICYTOCHROME-B5 (rxn47049)
Consumed in:
- NADH + O2 + 4alpha-formyl-5alpha-cholesta-7,24-dien-3beta-ol + FERRICYTOCHROME-B5 <=> H2O + NAD + 4alpha-carboxy-5alpha-cholesta-7,24-dien-3beta-ol + FERROCYTOCHROME-B5 (rxn22271, EC 1.14.13.-)
- O2 + H+ + 4alpha-formyl-5alpha-cholesta-7,24-dien-3beta-ol + 2 FERROCYTOCHROME-B5 <=> H2O + 4alpha-carboxy-5alpha-cholesta-7,24-dien-3beta-ol + 2 FERRICYTOCHROME-B5 (rxn46175)